dihydroorotase (pyrQ, PA5541); also called pyrC2

Organism: Pseudomonas aeruginosa PAO1
Location: Cytoplasmic
General function: pyrimidine nucleotide biosynthetic process
Specific function: dihydroorotase activity, hydrolase activity, acting on carbon-nitrogen (but not peptide) bonds, hydrolase activity, acting on carbon-nitrogen (but not peptide) bonds, in cyclic amides

Gene Ontology:
Function: dihydroorotase activity; hydrolase activity, acting on carbon-nitrogen (but not peptide) bonds; hydrolase activity, acting on carbon-nitrogen (but not peptide) bonds, in cyclic amides
Process: pyrimidine nucleotide biosynthetic process